Biosynthesis of suicin 65 in Streptococcus suis

Organism: Streptococcus suis (NCBI taxon 1307)
Biosynthetic class: ribosomal, RiPP
Locus: KU867868.1
Annotation: completeness unknown, quality questionable.

Compounds
- suicin 65: bioactivity: antibacterial at 5.3 µg/mL

Genes, in cluster order
- sssK (AOT85896.1; 451 aa, - strand): sensor histidine kinase. predicted role: regulatory
- sssR (AOT85897.1; 232 aa, - strand): response regulator. predicted role: regulatory
- sssA (AOT85888.1; 51 aa, + strand): suicin 65 precursor. predicted role: biosynthetic, additional; domains L_biotic_A, leader_d
- sssA_ (AOT85889.1; 51 aa, + strand): suicin 65 precursor. predicted role: biosynthetic, additional; domains L_biotic_A, leader_d
- sssA1 (AOT85890.1; 55 aa, + strand): hypothetical protein. predicted role: biosynthetic, additional; domains L_biotic_A
- sssM (AOT85891.1; 926 aa, + strand): synthetase. predicted role: biosynthetic; domains DUF4135, LANC_like
- sssT (AOT85892.1; 690 aa, + strand): ABC transporter. predicted role: transport; domains Peptidase_C39
- sssF (AOT85893.1; 302 aa, + strand): immunity protein. predicted role: transport
- sssE (AOT85894.1; 254 aa, + strand): immunity protein
- sssG (AOT85895.1; 244 aa, + strand): immunity protein

References: PMID 26709705, doi:10.1371/journal.pone.0145854